USP26: pathway-derived functional interactions
Reactome functional interaction network. Organism: Homo sapiens.

USP26 is functionally linked, without direction, to [same complex] AR.